aurora kinase A-interacting protein (small subunit ribosomal protein S38)
KEGG ortholog K16830
Symbol: AURKAIP1, MRPS38

[Pathways]
* Ribosome (map03010)

[Functional classification]
* KEGG Orthology (KO) > Brite Hierarchies > Protein families: genetic information processing > Chromosome and associated proteins
* Chromosome and associated proteins > Eukaryotic type > Sister chromatid separation proteins > Aurora kinases > Regulators of Aurora kinases

[Genes in model organisms]
* Homo sapiens (human): AURKAIP1
* Mus musculus (house mouse): Aurkaip1
* Rattus norvegicus (rat): Aurkaip1
* Danio rerio (zebrafish): aurkaip1

[References]
* Kiat LS et al. Aurora-A kinase interacting protein (AIP), a novel negative regulator of human Aurora-A kinase. J Biol Chem 277:45558-65 (2002) doi:10.1074/jbc.M206820200
